1D-myo-inositol hexakisphosphate biosynthesis I (from Ins(1,4,5)P3) (MetaCyc pathway)

5 reactions in ModelSEED biochemistry, ordered through shared intermediates.

1. ATP + Ins(1,4,5)P3 <=> ADP + H+ + Inositol 1,3,4,5-tetrakisphosphate
  ATP:1D-myo-inositol-1,4,5-trisphosphate 3-phosphotransferase, rxn02460; EC 2.7.1.127; dG'0 -5.7 +/- 0.4 kcal/mol (eQuilibrator)
2. ATP + Inositol 1,3,4,5-tetrakisphosphate <=> ADP + H+ + Inositol 1,3,4,5,6-pentakisphosphate
  inositol-1,3,4,5-triphosphate 6-kinase, nucleus, rxn13344; EC 2.7.1.151; dG'0 -7.3 +/- 0.4 kcal/mol (eQuilibrator)
3. ATP + Inositol 1,3,4,5,6-pentakisphosphate => ADP + H+ + Phytate
  ATP:1D-myo-inositol 1,3,4,5,6-pentakisphosphate 2-phosphotransferase, rxn03519; EC 2.7.1.158; dG'0 -8.8 +/- 0.4 kcal/mol (eQuilibrator)
4. ATP + Ins(1,4,5)P3 <=> ADP + H+ + Inositol 1,4,5,6-tetrakisphosphate
  ATP:1D-myo-inositol-1,4,5-trisphosphate 6-phosphotransferase, rxn04040; EC 2.7.1.151; dG'0 -5.7 +/- 0.4 kcal/mol (eQuilibrator)
5. ATP + Inositol 1,4,5,6-tetrakisphosphate <=> ADP + H+ + Inositol 1,3,4,5,6-pentakisphosphate
  ATP:1D-myo-inositol-1,4,5-trisphosphate 6-phosphotransferase, rxn04041; EC 2.7.1.151; dG'0 -7.3 +/- 0.4 kcal/mol (eQuilibrator)

Classes: Phytate Biosynthesis; Cyclitol Biosynthesis; Sugar Alcohol Biosynthesis; Sugar Derivative Biosynthesis; Secondary Metabolite Biosynthesis

Contained in: superpathway of 1D-myo-inositol hexakisphosphate biosynthesis (plants)